Complex: RHOH-CTNND1 complex
Species: Homo sapiens
Database: CORUM
Description: Due to its interaction with p120 catenin, Kaiso has also been implicated in regulation of tumor cell invasion. (PMID:21468542)
Cell line: Jukart cells
Purification: coimmunoprecipitation
Reference: PMID 27574848

Subunits (2):
- RHOH (ras homolog family member H): Rho-related GTP-binding protein RhoH
- CTNND1 (catenin delta 1): Catenin delta-1
